Pathway: L-tryptophan biosynthesis
Organism: Pectobacterium carotovorum (Erwinia carotovora)

Class: Amino-acid biosynthesis

Sub-pathway: L-tryptophan from chorismate
Step 2 of 5: Anthranilate phosphoribosyltransferase, gene trpD, UniProt P12320, EC 2.4.2.18
  N-(5-phospho-beta-D-ribosyl)anthranilate + diphosphate = 5-phospho-alpha-D-ribose 1-diphosphate + anthranilate [RHEA:11768]
  Function: Catalyzes the transfer of the phosphoribosyl group of 5-phosphorylribose-1-pyrophosphate (PRPP) to anthranilate to yield N-(5'-phosphoribosyl)-anthranilate (PRA).
